(Z)-(2R)-2-hydroxy-3-butenyl-N-(sulfonatooxy)methanimidothioate = 3-hydroxypent-4-ene nitrile + sulfur + sulfate
Rhea reaction RHEA:69296

Left side:
- (Z)-(2R)-2-hydroxy-3-butenyl-N-(sulfonatooxy)methanimidothioate: CHEBI:183097; formula C5H7NO5S2, charge -2; SMILES C=C[C@H](O)C/C([S-])=N/OS(=O)(=O)[O-]
Right side:
- 3-hydroxypent-4-ene nitrile: CHEBI:183221; formula C5H7NO, charge 0; SMILES C=C[C@H](O)CC#N
- sulfur [sulfur atom]: CHEBI:26833; formula S, charge 0; SMILES [S]
- sulfate: CHEBI:16189; formula O4S, charge -2; SMILES O=S(=O)([O-])[O-]
Reaction SMILES (left to right): C=C[C@H](O)C/C([S-])=N/OS(=O)(=O)[O-]>>C=C[C@H](O)CC#N.S.O=S(=O)([O-])[O-]
Status: approved, chemically balanced.
Specific form of: a (Z)-N-(sulfonatooxy)alkanimidothioate = a nitrile + sulfur + sulfate (RHEA:59956)

Literature: PMID:15845404
